XB-ART-56926: FXR1 splicing is important for muscle development and biomolecular condensates in muscle cells.
GO-CAM causal activity model. Organism: Xenopus laevis, Xenopus tropicalis.
Gene products: fxr1, fxr1.L, fxr1.S

Activities:
1. activity of fxr1 [morpholino experiment: PMID 32328638]
   is causally upstream of or within somite development [morpholino experiment: PMID 32328638]; muscle structure development [morpholino experiment: PMID 32328638]
2. activity of fxr1.L [morpholino experiment, mutant phenotype: PMID 32328638]
   is causally upstream of or within somite development [morpholino experiment, mutant phenotype: PMID 32328638]; muscle structure development [morpholino experiment, mutant phenotype: PMID 32328638]
3. activity of fxr1.S [morpholino experiment, mutant phenotype: PMID 32328638]
   is causally upstream of or within somite development [morpholino experiment, mutant phenotype: PMID 32328638]; muscle structure development [morpholino experiment, mutant phenotype: PMID 32328638]